EC 2.4.3.3: alpha-N-acetylgalactosaminide alpha-2,6-sialyltransferase (BRENDA) (part 2 of 2)

Protein in Bos taurus: studied in [Sherblom 1983, Higa 1985]
Natural substrates and products in Bos taurus: CMP-N-acetylneuraminate + glycano-1,3-(N-acetyl-alpha-D-galactosaminyl)-glycoprotein -> CMP + glycano-(2,6-alpha-N-acetylneuraminyl)-(N-acetyl-D-galactosaminyl)-glycoprotein (the relative preference of enzyme for a monosaccharide versus a substituted GalNAc may play a role in regulation of chain length during mucin synthesis) [Sherblom 1983]; CMP-N-acetylneuraminate + glycano-1,3-(N-acetyl-alpha-D-galactosaminyl)-glycoprotein -> CMP + glycano-(2,6-alpha-N-acetylneuraminyl)-(N-acetyl-D-galactosaminyl)-glycoprotein (one of the last steps of the biosynthesis of oligosaccharides of glycoproteins) [Higa 1985]
Substrates and products in Bos taurus: CMP-N-acetylneuraminate + asialo-fetuin -> CMP + fetuin (formation of Galbeta(1-3)(NeuAcalpha(2-6))GalNAc) [Sherblom 1983]; CMP-N-acetylneuraminate + R-1,3-(N-acetyl-alpha-D-galactosaminyl)-glycoprotein -> CMP + R-(2,6-alpha-N-acetylneuraminyl)-(N-acetyl-D-galactosaminyl)-glycoprotein (preference of enzyme for a monosaccharide versus a disaccharide acceptor) [Sherblom 1983]; CMP-N-acetylneuraminate + R-1,3-(N-acetyl-alpha-D-galactosaminyl)-glycoprotein -> CMP + R-(2,6-alpha-N-acetylneuraminyl)-(N-acetyl-D-galactosaminyl)-glycoprotein (asialo-fetuin) [Sherblom 1983]; CMP-N-acetylneuraminate + R-1,3-(N-acetyl-alpha-D-galactosaminyl)-glycoprotein -> CMP + R-(2,6-alpha-N-acetylneuraminyl)-(N-acetyl-D-galactosaminyl)-glycoprotein (ovine submaxillary asialo-mucin, with simple O-linked GalNAcalpha-Thr/Ser) [Sherblom 1983, Higa 1985]; CMP-N-acetylneuraminate + submaxillary asialo-mucin -> CMP + submaxillary mucin (ovine submaxillary asialo-mucin; product: formation of NeuAcalpha(2-6)GalNAc) [Sherblom 1983]; no acceptor: lactose [Sherblom 1983]; CMP-9-O-acetyl-N-acetylneuraminate + R-1,3-(N-acetyl-alpha-D-galactosaminyl)-glycoprotein -> CMP + R-(2,6-9-O-acetyl-N-acetylneuraminyl)-(N-acetyl-D-galactosaminyl)-glycoprotein (poor donor, 10% as effective as CMP-N-acetylneuraminate) [Higa 1985]; CMP-N-acetylneuraminate + antifreeze glycoprotein -> ? [Higa 1985]; CMP-N-acetylneuraminate + R-1,3-(N-acetyl-alpha-D-galactosaminyl)-glycoprotein -> CMP + R-(2,6-alpha-N-acetylneuraminyl)-(N-acetyl-D-galactosaminyl)-glycoprotein (CMP-N-glycolylneuraminate has the same efficiency as CMP-N-acetylneuraminate, CMP-9-O-acetyl-N-acetylneuraminate has much lower efficiency than CMP-N-acetylneuraminate) [Higa 1985]; CMP-N-acetylneuraminate + R-1,3-(N-acetyl-alpha-D-galactosaminyl)-glycoprotein -> CMP + R-(2,6-alpha-N-acetylneuraminyl)-(N-acetyl-D-galactosaminyl)-glycoprotein (CMP-N-glycolylneuraminate can replace CMP-N-acetylneuraminate) [Higa 1985]; CMP-N-acetylneuraminate + R-1,3-(N-acetyl-alpha-D-galactosaminyl)-glycoprotein -> CMP + R-(2,6-alpha-N-acetylneuraminyl)-(N-acetyl-D-galactosaminyl)-glycoprotein (antifreeze glycoprotein) [Higa 1985]; CMP-N-acetylneuraminate + submaxillary asialo-mucin -> CMP + submaxillary mucin (ovine submaxillary asialo-mucin, with simple O-linked GalNAcalpha-Thr/Ser; product: linkage formed is NeuAc(2-6)GalNAcalpha(1-)O-Thr/Ser) [Higa 1985]; CMP-N-glycolylneuraminate + R-1,3-(N-acetyl-alpha-D-galactosaminyl)-glycoprotein -> CMP + R-(2,6-alpha-N-glycolylneuraminyl)-(N-acetyl-D-galactosaminyl)-glycoprotein (CMP-N-glycolylneuraminate can replace CMP-N-acetylneuraminate with the same efficiency) [Higa 1985]
KM in Bos taurus: 2.7 mM for CMP-N-acetylneuraminate [Sherblom 1983]; 0.08 mM for CMP-9-O-acetyl-N-acetylneuraminate (37°C) [Higa 1985]; 0.15 mM for CMP-N-acetylneuraminate (37°C) [Higa 1985]; 0.21 mM for CMP-N-glycolylneuraminate (37°C) [Higa 1985]; 4.7 mM for submaxillary asialo-mucin (ovine, CMP-N-acetylneuraminate as donor, 37°C) [Higa 1985]
Specific activity in Bos taurus: 0.0003-0.005 µmol/min/mg (crude extract, acceptor asialo-fetuin, pH 7.1, 37°C) [Sherblom 1983]; 0.00435 µmol/min/mg (37°C) [Higa 1985]; 28.3 µmol/min/mg (37°C) [Higa 1985]
Source tissue in Bos taurus: submaxillary gland [Sherblom 1983, Higa 1985]
Subunits in Bos taurus: x * 120000, SDS-PAGE [Higa 1985]
Molecular weight in Bos taurus: 120000 Da (x * 120000, SDS-PAGE) [Higa 1985]
pH optimum in Bos taurus: 7.1 (acceptor: asialo-fetuin) [Sherblom 1983]
Temperature optimum in Bos taurus: 37 °C (assay at) [Sherblom 1983, Higa 1985]
Storage in Bos taurus: -20°C, 10 mM sodium cacodylate, pH 6.5, 50 mM NaCl, 50% glycerol, 0.02% NaN3, at least 6 months, stable [Higa 1985]
Purification in Bos taurus: solubilized with Triton X-100, CDP-agarose affinity chromatography, 4500fold [Higa 1985]

Protein in Oncorhynchus mykiss: rainbow trout [Kitazume 1994]
Natural substrates and products in Oncorhynchus mykiss: CMP-N-acetylneuraminate + glycano-1,3-(N-acetyl-alpha-D-galactosaminyl)-glycoprotein -> CMP + glycano-(2,6-alpha-N-acetylneuraminyl)-(N-acetyl-D-galactosaminyl)-glycoprotein (required for synthesis of polySia side chains in trout egg polysialoglycoproteins, developmental expression pattern of enzyme in cortical vesicles during oogenesis, activity increases during oogenesis) [Kitazume 1994]
Substrates and products in Oncorhynchus mykiss: CMP-N-acetylneuraminate + asialo-polysialoglycoprotein -> CMP + alpha-sialosyl-(2-6)-asialo-polysialoglycoprotein (from egg, Sia residue is alpha-2,6-linked to the proximal GalNAc residue in asialo-polysialoglycoprotein, acceptor carbohydrate unit: Galbeta(1-3)GalNAcalpha(1-O)-Ser/Thr, but not GalNAc1 to O-Ser/Thr) [Kitazume 1994]; CMP-N-acetylneuraminate + native polysialoglycoprotein -> ? (from egg, almost identical amount of Neu5Ac is incorporated into native and asialo-polysialoglycoprotein acceptor, acceptor carbohydrate unit: Galbeta(1-3)GalNAcalpha(1-O)-Ser/Thr, but not GalNAc1 to O-Ser/Thr) [Kitazume 1994]; CMP-N-acetylneuraminate + R-1,3-(N-acetyl-alpha-D-galactosaminyl)-glycoprotein -> CMP + R-(2,6-alpha-N-acetylneuraminyl)-(N-acetyl-D-galactosaminyl)-glycoprotein (acceptor substrate specificity) [Kitazume 1994]; CMP-N-acetylneuraminate + R-1,3-(N-acetyl-alpha-D-galactosaminyl)-glycoprotein -> CMP + R-(2,6-alpha-N-acetylneuraminyl)-(N-acetyl-D-galactosaminyl)-glycoprotein (native and asialo-polysialoglycoprotein, acceptor carbohydrate unit: Galbeta(1-3)GalNAcalpha(1-O)-Ser/Thr, but not GalNAc1 to O-Ser/Thr) [Kitazume 1994]; CMP-N-acetylneuraminate + R-1,3-(N-acetyl-alpha-D-galactosaminyl)-glycoprotein -> CMP + R-(2,6-alpha-N-acetylneuraminyl)-(N-acetyl-D-galactosaminyl)-glycoprotein (CMP-N-glycolylneuraminate can replace CMP-N-acetylneuraminate) [Kitazume 1994]; CMP-N-glycolylneuraminate + R-1,3-(N-acetyl-alpha-D-galactosaminyl)-glycoprotein -> CMP + R-(2,6-alpha-N-glycolylneuraminyl)-(N-acetyl-D-galactosaminyl)-glycoprotein [Kitazume 1994]
Localisation in Oncorhynchus mykiss: Golgi membrane (less than 4% of sialyltransferase activity) [Kitazume 1994]; Golgi vesicle (in ovaries 96% of sialyltransferase activity is found in the Golgi-derived immature cortical vesicles or as soluble enzyme released from the cortical vesicles) [Kitazume 1994]; soluble (in ovaries 96% of sialyltransferase activity is found in the Golgi-derived immature cortical vesicles or as soluble enzyme released from the cortical vesicles) [Kitazume 1994]
Source tissue in Oncorhynchus mykiss: egg (unfertilized mature eggs) [Kitazume 1994]; ovary [Kitazume 1994]
pH optimum in Oncorhynchus mykiss: 6-7 (acceptor: asialo-polysialoglycoprotein) [Kitazume 1994]
Temperature optimum in Oncorhynchus mykiss: 22 °C (assay at) [Kitazume 1994]

Protein in Rattus norvegicus: studied in [Sherblom 1983]
Substrates and products in Rattus norvegicus: CMP-N-acetylneuraminate + asialo-fetuin -> CMP + fetuin (formation of Galbeta(1-3)(NeuAcalpha(2-6))GalNAc) [Sherblom 1983]; CMP-N-acetylneuraminate + lactose -> CMP + 6'-sialyllactose (poor acceptor) [Sherblom 1983]; CMP-N-acetylneuraminate + R-1,3-(N-acetyl-alpha-D-galactosaminyl)-glycoprotein -> CMP + R-(2,6-alpha-N-acetylneuraminyl)-(N-acetyl-D-galactosaminyl)-glycoprotein (asialo-fetuin) [Sherblom 1983]; very poor acceptor: ovine submaxillary asialo-mucin [Sherblom 1983]
KM in Rattus norvegicus: 2.2 mM for CMP-N-acetylneuraminate [Sherblom 1983]
Specific activity in Rattus norvegicus: 0.0003-0.005 µmol/min/mg (crude extract, acceptor asialo-fetuin, pH 7.1, 37°C) [Sherblom 1983]
Source tissue in Rattus norvegicus: submaxillary gland [Sherblom 1983]
pH optimum in Rattus norvegicus: 7.5 (acceptor: asialo-fetuin) [Sherblom 1983]
Temperature optimum in Rattus norvegicus: 37 °C (assay at) [Sherblom 1983]

Protein in Mus musculus: studied in [Gasnier 1991]
Substrates and products in Mus musculus: CMP-N-acetylneuraminate + asialo-fetuin -> CMP + fetuin [Gasnier 1991]; CMP-N-acetylneuraminate + Galbeta(1-3)GalNAc-R -> CMP + Galbeta(1-3)(NeuAcalpha(2-6))GalNAc-R (R: p-nitrophenol) [Gasnier 1991]; CMP-N-acetylneuraminate + R-1,3-(N-acetyl-alpha-D-galactosaminyl)-glycoprotein -> CMP + R-(2,6-alpha-N-acetylneuraminyl)-(N-acetyl-D-galactosaminyl)-glycoprotein (asialo-fetuin) [Gasnier 1991]
Inhibitors (-) in Mus musculus: PCMB (weak) [Gasnier 1991]
Localisation in Mus musculus: mitochondrial outer membrane [Gasnier 1991]
Source tissue in Mus musculus: liver [Gasnier 1991]
Temperature optimum in Mus musculus: 25 °C (broad) [Gasnier 1991]
Temperature range in Mus musculus: 17-38 °C (about half-maximal activity at 17°C and 38°C) [Gasnier 1991]

Protein in Mus musculus OF1: studied in [Gasnier 1991]
Substrates and products in Mus musculus OF1: CMP-N-acetylneuraminate + asialo-fetuin -> CMP + fetuin [Gasnier 1991]; CMP-N-acetylneuraminate + Galbeta(1-3)GalNAc-R -> CMP + Galbeta(1-3)(NeuAcalpha(2-6))GalNAc-R (R: p-nitrophenol) [Gasnier 1991]; CMP-N-acetylneuraminate + R-1,3-(N-acetyl-alpha-D-galactosaminyl)-glycoprotein -> CMP + R-(2,6-alpha-N-acetylneuraminyl)-(N-acetyl-D-galactosaminyl)-glycoprotein (asialo-fetuin) [Gasnier 1991]

Protein in Photobacterium damselae: studied in [Pallister 2020]
Substrates and products in Photobacterium damselae: CMP-N-acetyl-beta-neuraminate + recombinant alpha-1-antitrypsin -> CMP + ? (in addition to the expected alpha-2,6-sialylation of galactose, a second disialyl galactose motif Neu5Ac-alpha2,3(Neu5Ac-alpha2,6)Gal is produced by the enzyme activity) [Pallister 2020]
Names used in Photobacterium damselae: alpha2,6-sialyltransferase [Pallister 2020]; alpha2,6PTB [Pallister 2020]

References:
[Sherblom 1983] Sherblom, A.P.; Bourassa, C.R. Specificity of submaxillary gland sialyltransferases (1983), Biochim. Biophys. Acta, 761, 94-102.
[Higa 1985] Higa, H.H.; Paulson, J.C. Sialylation of glycoprotein oligosaccharides with N-acetyl-, N-glycolyl-, and N-O-diacetylneuraminic acids (1985), J. Biol. Chem., 260, 8838-8849.
[Gasnier 1991] Gasnier, F.; Baubichon-Cortay, H.; Louisot, P.; Gateau-Roesch, O. Sialylation processes in mitochondria: evidence for two distinct sialyltransferases located in the outer membrane (1991), J. Biochem., 110, 702-707.
[Kitazume 1994] Kitazume, S.; Kitajima, K.; Inoue, S.; Inoue, Y.; Troy, F.A.2nd. Developmental expression of trout egg polysialoglycoproteins and the prerequisite alpha2,6-, and alpha2,8-sialyl and alpha2,8-polysialyltransferase activities required for their synthesis during oogenesis (1994), J. Biol. Chem., 269, 10330-10340.
[Pallister 2020] Pallister, E.G.; Choo, M.S.F.; Tai, J.N.; Leong, D.S.Z.; Tang, W.Q.; Ng, S.K.; Huang, K.; Marchesi, A.; Both, P.; Gray, C.; Rudd, P.M.; Flitsch, S.L.; Nguyen-Khuong, T. Exploiting the disialyl galactose activity of alpha2,6-sialyltransferase from Photobacterium damselae to generate a highly sialylated recombinant alpha-1-antitrypsin (2020), Biochemistry, 59, 3123-3128 .